One subsystem of iCHOv1_DG44, a genome-scale metabolic model of Cricetulus griseus: 1 reaction.
The model file names no subsystems; reactions are grouped by the subsystem or pathway that their identifiers have in BiGG, VMH, KEGG or MetaCyc, so a group may be only a fragment of its pathway.

reaction | equation | compartment | EC | gene rule | PMID
L glutamate 5 semialdehyde dehydratase  reversible  mitochondrial | L-Glutamate 5-semialdehyde <=> 1-Pyrroline-5-carboxylate + H2O + H+ | mitochondria | - | none (spontaneous) | -

Subsystem: Proline Metabolism